Relations of Homo sapiens PDE6A in HumanCyc, through Pathway Commons
The pairs below are inferred automatically from reactions and complexes. Any citations are for those, not for the pair itself.

PDE6A catalyses a step that follows the step catalysed by GUCY1A1 [PMID 1352257, 1356371, 1720239, 1722240, 2155175, 2161380 and 43 more]; GUCY1A2 [PMID 1352257, 1356371, 1720239, 1722240, 2155175, 2161380 and 43 more]; GUCY1B1 [PMID 1352257, 1356371, 1720239, 1722240, 2155175, 2161380 and 43 more]; GUCY1B2 [PMID 1352257, 1356371, 1720239, 1722240, 2155175, 2161380 and 43 more]; GUCY2C [PMID 1352257, 7601467, 7761400, 7777544, 7954658, 8786098 and 24 more]; GUCY2D [PMID 1352257, 1356371, 1720239, 1722240, 2155175, 2161380 and 43 more]; GUCY2F [PMID 1352257, 1356371, 1720239, 1722240, 2155175, 2161380 and 43 more]; NPR1 [PMID 1352257, 7601467, 7761400, 7777544, 7954658, 8786098 and 24 more]; NPR2.
PDE6A catalyses a step that precedes the step catalysed by GUK1 [PMID 8663313, 8786098, 8884271, 9210593, 9419816, 9624146 and 11 more]; NT5C2 [PMID 8450671, 8786098, 8884271, 9210593, 9419816, 9624146 and 12 more].
PDE6A controls consumption of 3',5'-cyclic GMP(1-) [PMID 8786098, 8884271, 9210593, 9419816, 9624146, 9716380 and 10 more].
PDE6A controls production of guanosine 5'-monophosphate(2-) [PMID 1720239, 1722240, 2155175, 2161380, 2473195, 2835761 and 24 more]; mononucleotide.
PDE6A is in a complex with PDE6B; PDE6H.